Thromboxane A2 receptor signaling

Organism: Homo sapiens
Source: NCI-Nature Pathway Interaction Database txa2pathway

Outcomes:
- chemotaxis: activated by: Typical PKCs {active}
- JNK cascade: activated by: TXA2/TXA2-R family {active}
- JNK cascade: activated by: muscle cell differentiation
- MAPKKK cascade: activated by: RhoA/GTP {active}
- MAPKKK cascade: activated by: PI3K Class IA {active}
- MAPKKK cascade: activated by: glial cell fate commitment
- MAPKKK cascade: activated by: PKA (PRKACA) {active}
- MAPKKK cascade: activated by: DAG
- MAPKKK cascade: activated by: muscle cell differentiation
- MAPKKK cascade: activated by: Typical PKCs {active}
- cAMP biosynthetic process: negative regulators: GNAI2/GTP {active, form 1}
- cAMP biosynthetic process: activated by: TXA2/TP alpha {active}
- actin cytoskeleton reorganization: activated by: RhoA/GTP/ROCK1 {active}
- platelet activation: activated by: Ca2+
- platelet activation: activated by: p38alpha-beta-active (MAPK14) {active}
- platelet activation: activated by: G12 family/GTP {active}
- platelet activation: activated by: GNAI2/GTP {active, form 1}
- platelet activation: activated by: PI3K Class IB family {active}
- muscle contraction: activated by: p38alpha-beta-active (MAPK14) {active}
- muscle contraction: activated by: RhoA/GTP/ROCK1 {active}
- muscle contraction: activated by: Typical PKCs {active}
- cell morphogenesis: activated by: RhoA/GTP/ROCK1 {active}

Steps (the source gives no order; links and order are inferred where one step's product is used by another), forming a cycle whose starting point here is arbitrary:

Reaction 1: Complex assembly
TP beta/GNAI2/GDP/G beta/gamma + TXA2 [extracellular region] + GTP => GDP + GNAI2/GTP {active, form 1} + TXA2/TP beta {active} [integral to membrane] + GNB1/GNG2 {active} [cytoplasm]
Negative regulators: TXA2/TP beta {inactive} [integral to membrane]
Where:
  TP beta/GNAI2/GDP/G beta/gamma = complex of GNG2, GNAI2, TP beta {S-palmitoyl-L-cysteine at 347, S-palmitoyl-L-cysteine at 373, S-palmitoyl-L-cysteine at 377}, GDP, GNB1
  GNAI2/GTP {active, form 1} = complex of GNAI2, GTP
  TXA2/TP beta {active} = complex of TXA2, TP beta {S-palmitoyl-L-cysteine at 347, S-palmitoyl-L-cysteine at 373, S-palmitoyl-L-cysteine at 377}
  GNB1/GNG2 {active} = complex of GNG2, GNB1
  TXA2/TP beta {inactive} = complex of TXA2, TP beta {O-phospho-L-serine at 239, S-palmitoyl-L-cysteine at 347, O-phospho-L-serine at 357, S-palmitoyl-L-cysteine at 373, S-palmitoyl-L-cysteine at 377}
Evidence (PubMed): 8613548, 7969066, 11055976, 17229546
Next: step 2, step 25, step 4, platelet activation, cAMP biosynthetic process, chemotaxis

Reaction 2
TXA2/TP beta {active} => TXA2/TP beta {inactive}
Takes place in: integral to membrane
Catalyst: GRK2-3
Where:
  GRK2-3 = any of GRK3, GRK2
Evidence (PubMed): 10085139
Next: step 26, step 1, step 28, step 3

Reaction 3: Complex assembly
TXA2 [extracellular region] + GTP + TP beta/Gq family/GDP/G beta5/gamma2 => GDP + G beta5/gamma2 {active} + TXA2/TP beta {active} [integral to membrane] + Gi family/GTP {active, form 2}
Negative regulators: TXA2/TP beta {inactive} [integral to membrane]
Where:
  TP beta/Gq family/GDP/G beta5/gamma2 = complex of GNG2, Gbeta5 (GNB5), TP beta {S-palmitoyl-L-cysteine at 347, S-palmitoyl-L-cysteine at 373, S-palmitoyl-L-cysteine at 377}, Gq family, GDP
  Gq family = any of GNA11, GNAQ, GNA15, GNA14
  G beta5/gamma2 {active} = complex of GNG2, Gbeta5 (GNB5)
  Gi family/GTP {active, form 2} = complex of Gq family, GTP
Evidence (PubMed): 8245033, 9417126, 1825698, 8034687, 1851174, 17229546, 10771086
Next: step 12, step 2, cAMP biosynthetic process

Reaction 4
Src family kinases => Src Family Kinases-active (LCK) {active}
Catalyst: GNAI2/GTP {active, form 1}
Where:
  Src family kinases = any of Fgr, Lyn, Lck, Yes (YES1), Blk, Hck, Src, Fyn
  Src Family Kinases-active (LCK) {active} = any of Fgr {active, O4'-phospho-L-tyrosine at 412}, Lyn {active, O4'-phospho-L-tyrosine at 396}, Lck {active, O4'-phospho-L-tyrosine at 393}, Yes (YES1) {active, O4'-phospho-L-tyrosine at 425}, Blk {active, O4'-phospho-L-tyrosine at 388}, Hck {active, O4'-phospho-L-tyrosine at 410}, Src {active, O4'-phospho-L-tyrosine at 419}, Fyn {active, O4'-phospho-L-tyrosine at 420}
Evidence (PubMed): 11160627
Next: step 5

Reaction 5
EGF/EGFR => EGF/EGFR {active}
Catalyst: Src Family Kinases-active (LCK) {active}
Where:
  EGF/EGFR = complex of EGF, EGFR
  EGF/EGFR {active} = complex of EGF, EGFR {O4'-phospho-L-tyrosine at 992, O4'-phospho-L-tyrosine at 1045, O4'-phospho-L-tyrosine at 1068, O4'-phospho-L-tyrosine at 1086, O4'-phospho-L-tyrosine at 1148, O4'-phospho-L-tyrosine at 1173}
Evidence (PubMed): 11160627

Reaction 6
O2 + L-arginine [cytoplasm] + NADPH => NO + L-citrulline + NADP
Catalyst: eNOS (NOS3) {active, O-phospho-L-serine at 633, O-phospho-L-serine at 1177} [cytoplasm]
Evidence (PubMed): 17466390
Next: step 7

Reaction 7: Complex assembly
cGMP + PGK => PGK/cGMP {active}
Catalyst: NO
Where:
  PGK/cGMP {active} = complex of cGMP, PGK
Evidence (PubMed): 14530262, 17466390
Next: step 8

Reaction 8
TXA2/TP alpha {active} => TXA2/TP alpha {inactive}
Takes place in: integral to membrane
Catalyst: PGK/cGMP {active} | Typical PKCs {active} [plasma membrane]
Where:
  TXA2/TP alpha {active} = complex of TP alpha (TBXA2R) {N4-glycosyl-L-asparagine}, TXA2
  TXA2/TP alpha {inactive} = complex of TXA2, TP alpha (TBXA2R) {N4-glycosyl-L-asparagine, O-phospho-L-serine at 331, O-phospho-L-threonine at 337}
  Typical PKCs {active} = any of PKC delta (PRKCD), PRKCG, PRKCB1, PKC theta (PRKCQ), PRKCB2, PKC alpha (PRKCA), PKC epsilon (PRKCE), PRKCH
Evidence (PubMed): 9560198, 14530262, 17466390, 11516166, 9915793
Next: step 9, step 11

Reaction 9: Complex assembly
TXA2 [extracellular region] + TP alpha/TGM2/GDP/G beta/gamma + GTP => GDP + TGM2/GTP {active} + GNB1/GNG2 {active} [cytoplasm] + TXA2/TP alpha {active} [integral to membrane]
Negative regulators: TXA2/TP alpha {inactive} [integral to membrane]
Where:
  TP alpha/TGM2/GDP/G beta/gamma = complex of TGM2, TP alpha (TBXA2R) {N4-glycosyl-L-asparagine}, GNG2, GDP, GNB1
  TGM2/GTP {active} = complex of TGM2, GTP
Evidence (PubMed): 10212262
Next: step 8, step 10, step 25, cAMP biosynthetic process

Reaction 10
PLC beta 2 (PLCB2) => PLC beta 2 (PLCB2) {active}
Takes place in: cytoplasm
Catalyst: TGM2/GTP {active}
Evidence (PubMed): 10212262
Next: step 13

Reaction 11: Complex assembly
EBP50 (NHERF1) + TXA2 [extracellular region] + TP alpha/Gq family/GDP/G beta5/gamma2 + GTP => Gq family/GTP/EBP50 {inactive} + GDP + G beta5/gamma2 {active} + Gi family/GTP {active, form 2} + TXA2/TP alpha {active} [integral to membrane]
Negative regulators: TXA2/TP alpha {inactive} [integral to membrane]
Where:
  TP alpha/Gq family/GDP/G beta5/gamma2 = complex of TP alpha (TBXA2R) {N4-glycosyl-L-asparagine}, GNG2, Gbeta5 (GNB5), Gq family, GDP
  Gq family/GTP/EBP50 {inactive} = complex of GTP, Gq family, EBP50 (NHERF1)
Evidence (PubMed): 8245033, 12193606, 9417126, 1825698, 1851174, 10771086
Next: step 8, step 12, step 26, step 28, cAMP biosynthetic process

Reaction 12
PLC beta 2 (PLCB2) => PLC beta 2 (PLCB2) {active}
Takes place in: cytoplasm
Catalyst: G beta5/gamma2 {active}
Next: step 13

Reaction 13
PI-4-5-P2 => IP3 + DAG
Catalyst: PLC beta 2 (PLCB2) {active} [cytoplasm]
Evidence (PubMed): 8474027
Next: step 14, step 32, MAPKKK cascade

Reaction 14: Transport with reaction
Typical PKCs [cytoplasm] => Typical PKCs {active} [plasma membrane]
Catalyst: DAG
Where:
  Typical PKCs = any of PKC delta (PRKCD), PRKCG, PRKCB1, PKC theta (PRKCQ), PRKCB2, PKC alpha (PRKCA), PKC epsilon (PRKCE), PRKCH
Next: step 8, step 30, step 31, step 15, step 33, MAPKKK cascade, muscle contraction, chemotaxis

Reaction 15
TXA2/TXA2-R family {active} => TXA2/TXA2-R family
Takes place in: integral to membrane
Catalyst: Typical PKCs {active} [plasma membrane]
Where:
  TXA2/TXA2-R family {active} = complex of TXA2, TXA2-R family
  TXA2-R family = any of TXA2-R alpha (TBXA2R), TXA2-R beta
  TXA2/TXA2-R family = complex of TXA2, TXA2-R family-inactive (TBXA2R) {inactive}
  TXA2-R family-inactive (TBXA2R) {inactive} = any of TXA2-R alpha (TBXA2R) {inactive, O-phospho-L-threonine at 337}, TXA2-R beta {inactive, O-phospho-L-threonine at 399}
Evidence (PubMed): 9054415, 17466390, 7961988, 16956790, 15100160, 11015313
Next: step 16

Reaction 16: Complex assembly
TXA2-R family/G12 family/GDP/G beta/gamma + TXA2 [extracellular region] + GTP => TXA2/TXA2-R family {active} [integral to membrane] + GDP + G12 family/GTP {active} + GNB1/GNG2 {active} [cytoplasm]
Negative regulators: TXA2/TXA2-R family [integral to membrane]
Where:
  TXA2-R family/G12 family/GDP/G beta/gamma = complex of GNG2, G12 family, GDP, GNB1, TXA2-R family
  G12 family = any of G13 (GNA13), G12 (GNA12)
  G12 family/GTP {active} = complex of G12 family, GTP
Evidence (PubMed): 10318854, 8290554, 16212421, 15884057, 10771086
Next: step 22, step 20, step 15, step 24, step 25, step 17, JNK cascade, platelet activation

Reaction 17
p115RhoGEF (ARHGEF1) => p115RhoGEF (ARHGEF1) {active}
Catalyst: G12 family/GTP {active}
Evidence (PubMed): 16595906, 11526402
Next: step 18

Reaction 18
RhoA/GDP {inactive} + GTP => RhoA/GTP {active} + GDP
Catalyst: p115RhoGEF (ARHGEF1) {active}
Where:
  RhoA/GDP {inactive} = complex of GDP, RHOA
  RhoA/GTP {active} = complex of GTP, RHOA
Evidence (PubMed): 11443056, 15884057
Next: step 19, step 23, MAPKKK cascade

Reaction 19: Complex assembly
RhoA/GTP {active} + ROCK1 => RhoA/GTP/ROCK1 {active}
Where:
  RhoA/GTP/ROCK1 {active} = complex of ROCK1 {active}, GTP, RHOA
Evidence (PubMed): 10037795
Next: cell morphogenesis, muscle contraction, actin cytoskeleton reorganization

Reaction 20
Syk => Syk {active, O4'-phospho-L-tyrosine}
Catalyst: TXA2/TXA2-R family {active} [integral to membrane]
Evidence (PubMed): 12038794, 16859489
Next: step 21

Reaction 21
p38alpha-beta => p38alpha-beta-active (MAPK14) {active}
Catalyst: Syk {active, O4'-phospho-L-tyrosine}
Where:
  p38alpha-beta = any of p38 alpha (MAPK14), p38 beta (MAPK11)
  p38alpha-beta-active (MAPK14) {active} = any of p38 alpha (MAPK14) {active, O-phospho-L-threonine at 180, O4'-phospho-L-tyrosine at 182}, p38 beta (MAPK11) {active, O-phospho-L-threonine at 180, O4'-phospho-L-tyrosine at 182}
Evidence (PubMed): 12038794, 8636072
Next: muscle contraction, platelet activation, chemotaxis

Reaction 22: Transport with reaction
PKC zeta (PRKCZ) [cytoplasm] => PKC zeta (PRKCZ) {active} [plasma membrane]
Catalyst: TXA2/TXA2-R family {active} [integral to membrane]
Evidence (PubMed): 11748077
Next: step 23

Reaction 23
Akt1 {active, O-phospho-L-serine at 473} [plasma membrane] => Akt1 {inactive}
Catalyst: RhoA/GTP {active} | PKC zeta (PRKCZ) {active} [plasma membrane]
Evidence (PubMed): 11748077, 15884057

Reaction 24: Transport with reaction
PI3K Class IA [cytoplasm] => PI3K Class IA {active} [plasma membrane]
Catalyst: TXA2/TXA2-R family {active} [integral to membrane]
Evidence (PubMed): 11901221
Next: MAPKKK cascade

Reaction 25: Transport with reaction
PI3K Class IB family [cytoplasm] => PI3K Class IB family {active} [plasma membrane]
Catalyst: GNB1/GNG2 {active} [cytoplasm]
Where:
  PI3K Class IB family = any of PI3K-gamma/p101, PI3K-gamma/p84
  PI3K-gamma/p84 = complex of PI3Kgamma (PIK3CG), p84 (PIK3R6)
  PI3K Class IB family {active} = any of PI3K-gamma/p101, PI3K-gamma/p84
Evidence (PubMed): 12796499
Next: platelet activation

Reaction 26: Complex assembly
TXA2/TP beta {inactive} [integral to membrane] + beta Arrestin3 (ARR3) [integral to membrane] => TXA2/TP beta/beta Arrestin3 [endosome]
Catalyst: DNM1
Negative regulators: Gq family/GTP/EBP50 {inactive} | RAC1/GTP {active, form 1}
Where:
  TXA2/TP beta/beta Arrestin3 = complex of TXA2, beta Arrestin3 (ARR3), TP beta {O-phospho-L-serine at 239, S-palmitoyl-L-cysteine at 347, O-phospho-L-serine at 357, S-palmitoyl-L-cysteine at 373, S-palmitoyl-L-cysteine at 377}
  RAC1/GTP {active, form 1} = complex of Rac1, GTP
Evidence (PubMed): 15845539, 14976202, 12626493, 10085139
Next: step 27

Reaction 27: Complex assembly
RAB11/GDP [integral to membrane] + TXA2/TP beta/beta Arrestin3 [endosome] => TXA2/TP beta/beta Arrestin3/RAB11/GDP
Where:
  RAB11/GDP = complex of RAB11 (RAB11A), GDP
  TXA2/TP beta/beta Arrestin3/RAB11/GDP = complex of TXA2, beta Arrestin3 (ARR3), RAB11 (RAB11A), GDP, TP beta {O-phospho-L-serine at 239, S-palmitoyl-L-cysteine at 347, O-phospho-L-serine at 357, S-palmitoyl-L-cysteine at 373, S-palmitoyl-L-cysteine at 377}
Evidence (PubMed): 16126723

Reaction 28: Complex assembly
TXA2/TP beta {inactive} [integral to membrane] + beta Arrestin2 (ARRB2) [integral to membrane] => TXA2/TP beta/beta Arrestin2 [endosome]
Catalyst: DNM1
Activated by: the process actin cytoskeleton reorganization
Negative regulators: Gq family/GTP/EBP50 {inactive} | RAC1/GTP {active, form 1}
Where:
  TXA2/TP beta/beta Arrestin2 = complex of TXA2, beta Arrestin2 (ARRB2), TP beta {O-phospho-L-serine at 239, S-palmitoyl-L-cysteine at 347, O-phospho-L-serine at 357, S-palmitoyl-L-cysteine at 373, S-palmitoyl-L-cysteine at 377}
Evidence (PubMed): 15845539, 16956790, 14976202, 12626493, 10085139
Next: step 29

Reaction 29: Complex assembly
TXA2/TP beta/beta Arrestin2 [endosome] + RAB11/GDP [integral to membrane] => TXA2/TP beta/beta Arrestin2/RAB11/GDP
Where:
  TXA2/TP beta/beta Arrestin2/RAB11/GDP = complex of TXA2, beta Arrestin2 (ARRB2), RAB11 (RAB11A), GDP, TP beta {O-phospho-L-serine at 239, S-palmitoyl-L-cysteine at 347, O-phospho-L-serine at 357, S-palmitoyl-L-cysteine at 373, S-palmitoyl-L-cysteine at 377}
Evidence (PubMed): 16126723

Reaction 30: Gene expression
Product: ELAM1 (SELE)
Activated by: the process positive regulation of NF-kappaB transcription factor activity | Typical PKCs {active} [plasma membrane]
Evidence (PubMed): 9649216

Reaction 31: Gene expression
Product: VCAM1
Activated by: the process positive regulation of NF-kappaB transcription factor activity | Typical PKCs {active} [plasma membrane]
Evidence (PubMed): 9649216

Reaction 32: Transport
Ca2+ => Ca2+ [cytoplasm]
Catalyst: IP3

Reaction 33: Gene expression
Product: ICAM1
Activated by: the process positive regulation of NF-kappaB transcription factor activity | Typical PKCs {active} [plasma membrane]
Evidence (PubMed): 8894620

Reaction 34
PKA (PRKACA) => PKA (PRKACA) {active}
Catalyst: PGI2/IP
Where:
  PGI2/IP = complex of PGI2, IP (PTGIR)
Evidence (PubMed): 10827090
Next: step 36, MAPKKK cascade

Reaction 35
PKA (PRKACA) => PKA (PRKACA) {active}
Catalyst: PGD2/DP
Where:
  PGD2/DP = complex of DP (PTGDR), PDG2
Evidence (PubMed): 11389883
Next: step 36, MAPKKK cascade

Reaction 36: Complex assembly
TP alpha/Gq family/GDP/G beta5/gamma2 => TP alpha (TBXA2R) {inactive, N4-glycosyl-L-asparagine, O-phospho-L-serine at 329} + Gq family/GDP/G beta5/gamma2
Catalyst: PKA (PRKACA) {active}
Where:
  Gq family/GDP/G beta5/gamma2 = complex of GNG2, Gbeta5 (GNB5), Gq family, GDP
Evidence (PubMed): 11389883, 7961988, 10827090

Members (57): AKT1, ARHGEF1, ARR3, ARRB2, BLK, DNM1, EGF, EGFR, FGR, FYN, GNA11, GNA12, GNA13, GNA14, GNA15, GNAI2, GNAQ, GNB1, GNB5, GNG2, GRK2, GRK3, HCK, ICAM1, LCK, LYN, MAPK11, MAPK14, NHERF1, NOS3, O75228, P14619, PIK3CG, PIK3R6, PLCB2, PRKACA, PRKCA, PRKCB, PRKCD, PRKCE, PRKCG, PRKCH, PRKCQ, PRKCZ, PTGDR, PTGIR, RAB11A, RAC1, RHOA, ROCK1, SELE, SRC, SYK, TBXA2R, TGM2, VCAM1, YES1